Causal activity model. Organism: Saccharomyces cerevisiae S288C.

1. adenosylmethionine decarboxylase activity, enabled by SPE2 [automatically integrated combinatorial: GO_REF:0000123]
   hydron + S-adenosyl-L-methionine zwitterion => carbon dioxide + S-adenosylmethioninaminium [GO_REF:0000123]
   occurs in: cytosol [GO_REF:0000123]
   part of: spermidine biosynthetic process [GO_REF:0000123]
   provides input for step 2 (SPE3 spermidine synthase activity) [automatically integrated combinatorial: GO_REF:0000123]

2. spermidine synthase activity, enabled by SPE3 [automatically integrated combinatorial: GO_REF:0000123]
   1,4-butanediammonium + S-adenosylmethioninaminium => hydron + 5'-S-methyl-5'-thioadenosine + spermidine(3+) [GO_REF:0000123]
   occurs in: cytosol [GO_REF:0000123]
   part of: spermidine biosynthetic process [GO_REF:0000123]

Gene products: SPE2, SPE3

Model: spermidine biosynthesis I